Caption: Metabolic pathway for the degradation of naphthalene sulfonates. Numbers within circles represent enzymes responsible for the metabolism of naphthalene sulfonates and are similar/the same as described in .
Paper: Microbial Degradation of Naphthalene and Substituted Naphthalenes: Metabolic Diversity and Genomic Insight for Bioremediation. Balaram Mohapatra, et al. Front Bioeng Biotechnol. 2021;9:602445. PMC8006333, F4
Pathway figure: Metabolic pathway for the degradation of naphthalene sulfonates
